Osmoregulated periplasmic glucan (OPG) biosynthesis in Shewanella sp. (strain MR-4)

Class: Glycan metabolism

Member: Glucans biosynthesis protein G, gene opgG (Shewmr4_1829), UniProt Q0HJ64
  Location: Periplasm
  Function: Involved in the biosynthesis of osmoregulated periplasmic glucans (OPGs).
  Evidence for the pathway: by sequence model
Member: Glucans biosynthesis glucosyltransferase H, gene opgH (Shewmr4_1830), UniProt Q0HJ63, EC 2.4.1.-
  Location: Cell inner membrane; Multi-pass membrane protein
  Function: Involved in the biosynthesis of osmoregulated periplasmic glucans (OPGs).
  Evidence for the pathway: by sequence model
